Curated chemical-gene interactions, Comparative Toxicogenomics Database
Organism: Homo sapiens

The compound results in decreased expression of protein:
- BAX, CASP3 (PMID 30784942)

The compound results in increased expression of protein:
- BCL2 (PMID 30784942)

The compound affects the localization of protein:
- MAPRE1 (PMID 20417191)

Interactions in context:
- the compound inhibits the reaction [Paclitaxel results in decreased localization of MAPRE1 protein] (PMID 20417191)
- the compound inhibits the reaction [Vincristine results in decreased localization of MAPRE1 protein] (PMID 20417191)
- the compound inhibits the reaction [Paclitaxel results in decreased localization of MAPRE3 protein] (PMID 20417191)
- the compound inhibits the reaction [Vincristine results in decreased localization of MAPRE3 protein] (PMID 20417191)

Effects on cell and tissue processes:
- the compound results in increased negative regulation of apoptotic process, in Islets of Langerhans (PMID 30784942)

Compound: olesoxime (MeSH C522838)
